Caption: Model for ethylene (ET) and IDA signalling integration. ABA, JA and ET produced in response to stress or natural processes accelerate abscission by inhibiting IAA biosynthesis, transport and catabolism and promoting ET production. In litchi, ET upregulates EIN/EIL orthologues that activate genes involved in ET biosynthesis and cell wall hydrolysis. IDA transcription is regulated by EIN/EIL factors (litchi) and ERF/WRKY factors (Arabidopsis). KNAT1 represses the ET pathway (litchi) and negatively regulates KNAT6/KNAT2 function (Arabidopsis). IDA signalling inhibits KNAT1 activity, which enhances ET biosynthesis and promotes cell separation
Paper: Abscission zones: cellular interfaces for the programmed separation of organs. Véronique Pautot, et al. Ann Bot. 2025 Jul;136(1). PMC12401889, F5
Pathway figure: Ethylene (ET) and IDA signalling integration
